MNXR186978: n-hexane export

Reaction: hexane (MNXM56425) [side 1] = hexane (MNXM56425) [side 2]
Mass and charge balanced. Transport between compartments.
Compounds:
- hexane (MNXM56425; chebi:29021), C6H14, charge 0, SMILES CCCCCC

The same reaction in each source database:
- ModelSEED rxn46625 (n-hexane export): Hexane [inside] = Hexane [outside]
